Nerve Growth factor IB
Class: nuclear hormone receptor
Family: 4A. Nerve growth factor IB-like receptors
Genes: human NR4A1; mouse Nr4a1; rat Nr4a1

Ligands:
compound 111 [PMID: 37918435] (agonist; pEC50 7.4; human; PMID 37918435)
pristimerin (agonist; pKd 6.0; human; PMID 31132532)